Riboflavin biosynthesis in Burkholderia orbicola (strain MC0-3)

Class: Cofactor biosynthesis

Sub-pathway: riboflavin from 2-hydroxy-3-oxobutyl phosphate and 5-amino-6-(D-ribitylamino)uracil
Step 1 of 2: 6,7-dimethyl-8-ribityllumazine synthase, gene ribH (Bcenmc03_0918), UniProt B1JX76, EC 2.5.1.78
  (2S)-2-hydroxy-3-oxobutyl phosphate + 5-amino-6-(D-ribitylamino)uracil = 6,7-dimethyl-8-(1-D-ribityl)lumazine + phosphate + 2 H2O + H(+) [RHEA:26152]
  Evidence for the pathway: by sequence model
